# 2''-Nucleotidylgentamicin
KEGG compound C03565

[Reactions]
* Nucleoside triphosphate + Gentamicin <=> Diphosphate + 2''-Nucleotidylgentamicin (R02432, EC 2.7.7.46)

[Comment]
* Generic compound in reaction hierarchy

[Cross-references]
* PubChem: 6357
* ChEBI: 16528
